# Diseases of the tricarboxylic acid cycle
KEGG disease H01022
Category: Inherited metabolic disorder

Diseases of the tricarboxylic acid cycle (TCA cycle) constitute a group of rare human diseases that affect core mitochondrial metabolism. The Fumarase deficiency is caused by impairment of the fumarate hydratase enzyme. The symptoms of the disorder include developmental delay, severe mental retardation, language impairment, seizures and dysmorphic facial features. The succinate dehydrogenase deficiency affects mitochondrial complex II, which links the TCA cycle with the electron transport chain. The phenotype is highly variable and can include Leigh syndrome, leukodystrophy, cardiomyopathy and mental and motor skill deterioration. The alpha-ketoglutarate dehydrogenase deficiency is extremely rare and characterised by encephalopathy and hyperlactatemia resulting in death in early childhood.

Genes:
(FMRD) FH (fumarate hydratase)
(MC2DN1) SDHA (succinate dehydrogenase complex flavoprotein subunit A)
(OGDHD) OGDH (oxoglutarate dehydrogenase)

Pathways:
Citrate cycle (TCA cycle) (hsa00020)

Networks:
Citrate cycle and pyruvate metabolism (nt06031)

Parent group:
Mitochondrial disease

Subgroups:
Fumarase (FH) deficiency
Succinate dehydrogenase (SDH) deficiency
Alpha-ketoglutarate dehydrogenase (AKGDH) deficiency

Classification:
Human diseases in ICD-11 classification > 05 Endocrine, nutritional or metabolic diseases > Metabolic disorders > Inborn errors of metabolism > 5C53  Inborn errors of energy metabolism
Pathway-based classification of diseases > Carbohydrate metabolism > nt06031  Citrate cycle and pyruvate metabolism

Comment:
Succinate dehydrogenase deficiency is also included in mitochondrial respiratory chain deficiencies. [DS:H00473]

Cross-references:
ICD-11: 5C53.1
MeSH: C538191 C565375 C536582
OMIM: 606812 252011 203740

References:
Smith AC and Robinson AJ. A metabolic model of the mitochondrion and its use in modelling diseases of the tricarboxylic acid cycle. BMC Syst Biol 5:102 (2011) doi:10.1186/1752-0509-5-102
Rustin P et al. Inborn errors of the Krebs cycle: a group of unusual mitochondrial diseases in human. Biochim Biophys Acta 1361:185-97 (1997) PMID:9300800
Bourgeron T et al. Mutation of the fumarase gene in two siblings with progressive encephalopathy and fumarase deficiency. J Clin Invest 93:2514-8 (1994) PMID:8200987 [FMRD]
Bourgeron T et al. Mutation of a nuclear succinate dehydrogenase gene results in mitochondrial respiratory chain deficiency. Nat Genet 11:144-9 (1995) PMID:7550341 [MC2DN1]
Yap ZY et al. A biallelic pathogenic variant in the OGDH gene results in a neurological disorder with features of a mitochondrial disease. J Inherit Metab Dis 44:388-400 (2021) PMID:32383294 [OGDHD]
